ASB11
Organism: Homo sapiens
Identifier: Q8WXH4
Protein name: Ankyrin repeat and SOCS box protein 11

Regulation collected from pathway and interaction resources:
- E2F4 (Transcription factor E2F4) regulates transcription of ASB11 [HTRIdb; PMID 17531812]

Intercellular roles and location: intracellular, transmembrane, transmembrane predicted